# Fluticasone propionate
Organism: Homo sapiens

Receptors in cell-cell communication lists:
1. AR (Androgen receptor): listed by MetaLinksDB; metabolite binding; score 385
2. ESR1 (Estrogen receptor): listed by MetaLinksDB; metabolite binding; score 385
3. ESR2 (Estrogen receptor beta): listed by MetaLinksDB; metabolite binding; score 385
4. ESRRA (Steroid hormone receptor ERR1): listed by MetaLinksDB; metabolite binding; score 385
5. ESRRB (Steroid hormone receptor ERR2): listed by MetaLinksDB; metabolite binding; score 385
6. ESRRG (Estrogen-related receptor gamma): listed by MetaLinksDB; metabolite binding; score 385
7. NR0B1 (Nuclear receptor subfamily 0 group B member 1): listed by MetaLinksDB; metabolite binding; score 385
8. NR0B2 (Nuclear receptor subfamily 0 group B member 2): listed by MetaLinksDB; metabolite binding; score 385
9. NR1H2 (Oxysterols receptor LXR-beta): listed by MetaLinksDB; metabolite binding; score 385
10. NR1H3 (Oxysterols receptor LXR-alpha): listed by MetaLinksDB; metabolite binding; score 385
11. NR1H4 (Bile acid receptor): listed by MetaLinksDB; metabolite binding; score 385
12. NR1I2 (Nuclear receptor subfamily 1 group I member 2): listed by MetaLinksDB; metabolite binding; score 385
13. NR1I3 (Nuclear receptor subfamily 1 group I member 3): listed by MetaLinksDB; metabolite binding; score 385
14. NR2C1 (Nuclear receptor subfamily 2 group C member 1): listed by MetaLinksDB; metabolite binding; score 385
15. NR2C2 (Nuclear receptor subfamily 2 group C member 2): listed by MetaLinksDB; metabolite binding; score 385
16. NR2E1 (Nuclear receptor subfamily 2 group E member 1): listed by MetaLinksDB; metabolite binding; score 385
17. NR2F1 (COUP transcription factor 1): listed by MetaLinksDB; metabolite binding; score 385
18. NR2F2 (COUP transcription factor 2): listed by MetaLinksDB; metabolite binding; score 385
19. NR2F6 (Nuclear receptor subfamily 2 group F member 6): listed by MetaLinksDB; metabolite binding; score 385
20. NR3C1 (Glucocorticoid receptor): listed by MetaLinksDB; metabolite binding; score 995; metabolite inhibition; metabolite activation
21. NR3C2 (Mineralocorticoid receptor): listed by MetaLinksDB; metabolite binding; score 873; metabolite inhibition
22. NR6A1 (Nuclear receptor subfamily 6 group A member 1): listed by MetaLinksDB; metabolite binding; score 385
23. PGR (Progesterone receptor): listed by MetaLinksDB; metabolite binding; score 873; metabolite activation
24. PPARD (Peroxisome proliferator-activated receptor delta): listed by MetaLinksDB; metabolite binding; score 385
25. PPARG (Peroxisome proliferator-activated receptor gamma): listed by MetaLinksDB; metabolite binding; score 385
26. RARA (Retinoic acid receptor alpha): listed by MetaLinksDB; metabolite binding; score 385
27. RARB (Retinoic acid receptor beta): listed by MetaLinksDB; metabolite binding; score 385
28. RARG (Retinoic acid receptor gamma): listed by MetaLinksDB; metabolite binding; score 385
29. RXRA (Retinoic acid receptor RXR-alpha): listed by MetaLinksDB; metabolite binding; score 385
30. RXRB (Retinoic acid receptor RXR-beta): listed by MetaLinksDB; metabolite binding; score 385
31. RXRG (Retinoic acid receptor RXR-gamma): listed by MetaLinksDB; metabolite binding; score 385
32. THRA (Thyroid hormone receptor alpha): listed by MetaLinksDB; metabolite binding; score 385
33. THRB (Thyroid hormone receptor beta): listed by MetaLinksDB; metabolite binding; score 385
34. VDR (Vitamin D3 receptor): listed by MetaLinksDB; metabolite binding; score 385